Activation, Long term AHR receptor driven direct and indirect gene expression changes leads to Alterations, Cellular proliferation / hyperplasia
Key event relationship 875, AOP-Wiki
Upstream event: Activation, Long term AHR receptor driven direct and indirect gene expression changes
Downstream event: Alterations, Cellular proliferation / hyperplasia

Part of:
- Sustained AhR Activation leading to Rodent Liver Tumours (AOP 41)

Description:
Both the development of altered hepatic foci, which are preneoplastic lesions, and the highly proliferative environment induced in the liver by Hepatoxicity/Hepatopathy induce cell proliferation. Replacement of liver cells normally occurs by hepatocyte replication (Paku et al, 2001). However, Hepatoxicity/Hepatopathy may produce sufficient liver damage that stem cell replication also contributes to hepatocyte replacement (Alison, 2005). In general, increased stem cell replication appears to be associated with tumor formation (Tomasetti and Vogelstein, 2015).

Biological plausibility:
The quantitative relationship discussed in the Sustained AHR Activation (MIE) page and also presented on the KER page for Sustained AHR Activation --> Hepatotoxicity/Hepatopathy is common to dioxin-like chemicals (NTP, 2006a, 2006b, 2006c, 2006d, 2006e, 2006f). In addition, rats fed indole-3-carbinol for eight weeks in an initiation-promotion medium term assay showed the development of oxidative stress, likely due to induction of CYP1A and other phase I enzymes. The development of AHF, here noted as Changes in Cellular Growth Homeostasis / Apoptosis was also enhanced (Shimamoto et al. 2011).

Empirical evidence:
Many two-year bioassays of dioxin-like chemicals showed both sustained AHR activation measured by CYP induction as well as an extensive proliferative/regenerative response in the liver (NTP, 2006a, 2006b, 2006c, 2006d, 2006e, 2006f).

Uncertainties and inconsistencies:
While the exact mechanism of how sustained AHR activation leads to a strong hepato-proliferative response, a large number of observations lend certainty to the relationship.

Quantitative understanding:
Figure 4: Indirect key event relationships. Sustained AHR activation was identified as the MIE and determined as the product of fractional AHR activation measured by CYP1A1 induction and time in weeks. The frequency of histopathology and tumors observed in rats in the NTP bioassays was plotted against sustained AHR activation. A) Relationships between the MIE and aspects of KE2 (hepatopathy and hyperplasia; all response shown as filled circles). B) Relationships between the MIE and the two tumor types representing the adverse outcome (AO) (responses shown as an X). The Hill coefficients, BMD21 and TDV21 values are shown in the table below. The values shown as open circles in the two plots in B show tumor responses in animals in the stop-exposure group that were exposed to the maximum DLC concentration for 31 weeks (see text for discussion). In each plot in B, three values, one each for TCDD, 4-PeCDF and PCB-126, are shown for the stop-exposure experiments and only two are not obscured by the other responses. The numerical ESA50 values are the half-maximal level of sustained AHR activation similar to an EC50 and described in the text.
The quantitative KER linking the sustained AHR activation to Hepatotoxicity/Hepatopathy is shown in Fig. 4 at the left. Indirect key event relationships. Sustained AHR activation was identified as the MIE and determined as the product of fractional AHR activation measured by CYP1A1 induction and time in weeks. The frequency of histopathology and tumors observed in rats in the NTP bioassays was plotted against sustained AHR activation. A) Relationships between the MIE and aspects of Hepatotoxicity/Hepatopathy and Cellular Proliferation / Hyperplasia; all response shown as filled circles). B) Relationships between the MIE and the two tumor types representing the adverse outcome (AO) (responses shown as an X). The Hill coefficients, BMD21 and TDV21 values are shown in the table below. The values shown as open circles in the two plots in B show tumor responses in animals in the stop-exposure group that were exposed to the maximum DLC concentration for 31 weeks. In each plot in B, three values, one each for TCDD, 4-PeCDF and PCB-126, are shown for the stop-exposure experiments and only two are not obscured by the other responses. The numerical ESA50 values are the half-maximal level of sustained AHR activation similar to an EC50 and described in the text.Using methods described in Simon et al. (2014), the transitional dose values of the sustained AHR activation index based on a 21% response level are shown in the table below Here, the transitional dose value is the projection from the 21% response level to the background response level using the slope of the dose-response at this same 21% response level (Sand et al., 2006; Simon et al., 2014). While not definitive thresholds, transitional dose values based on the 21% response level can be used as an approximation of a threshold. As noted, toxic hepatopathy includes a constellation of effects and the transitional dose value has the lowest value of the three effects representing the Hepatotoxicity/Hepatopathy and the Cellular Proliferation / Hyperplasia.
Hill Model parameters and Transitional Dose Values (TDV) for Hepatotoxicity/Hepatopathy, Cellular Proliferation / Hyperplasia and the occurrence of Hepatocellular and Bile Duct Tumors based on the Quantitative Measure of the MIE or Sustained AHR Activation in ppb-weeks
Endpoint | Hill Coeff. | Kd in SAA units | BMD21 in SAA units | TDV21 in SAA units
KE#3
Bile duct hyperplasia | 2.28 | 87.05 | 48.7 | 43.0
Oval cell hyperplasia | 7.44 | 91.2 | 76.3 | 73.6
ESA50 (Fig. 4) is similar to an EC50 - it is the effective level of sustained AHR activation necessary to achieve a 50% response. As described, the level of sustained AHR activation can be calculated by multiplying the fractional level of AHR activation measured by CYP1A1 induction by the number of weeks of dosing. Bile duct hyperplasia occurs at a higher level of sustained AHR activation and oval cell hyperplasia at an even higher level (Fig. 5A, middle and bottom plots). The dose-response for oval cell hyperplasia is much steeper than the other two histopathological effects that comprise KE#3. Although speculative, this higher level of sustained AHR activation needed for bile duct hyperplasia may be the reason why Kociba et al. (1978) failed to observe bile duct tumors whereas they were observed in NTP (2006a). Possibly, the distinction between the two studies may be that dosage regimen (diet vs. gavage) or changes in the Sprague-Dawley strain over time. In the rats used in Kociba et al. (1978), the degree of sustained AHR activation needed for promotion of bile duct tumors may not have been achieved.

Taxonomic applicability:
This relationship occurs in rodents and possibly other animals but not in humans.

References:
Alison, M.R., 2005. Liver stem cells: implications for hepatocarcinogenesis. Stem Cell Rev. 1, 253-260.
NTP, 2006a. NTP technical report on the toxicology and carcinogenesis studies of 2,3,7,8-tetrachlorodibenzo-p-dioxin (TCDD) (CAS No. 1746-01-6) in female Harlan Sprague-Dawley rats (Gavage Studies). Natl. Toxicol. Program Tech. Rep. Ser. 4-232.
NTP, 2006b. NTP toxicology and carcinogenesis studies of 2,3,4,7,8- Pentachlorodibenzofuran (PeCDF) (CAS No. 57117-31-4) in female Harlan Sprague-Dawley rats (Gavage studies). Natl. Toxicol. Program Tech. Rep. Ser. 1-198.
NTP, 2006c. NTP toxicology and carcinogenesis studies of 3,3',4,4',5- pentachlorobiphenyl (PCB 126) (CAS No. 57465-28-8) in female Harlan Sprague-Dawley rats (Gavage Studies). Natl. Toxicol. Program Tech. Rep. Ser. 4-246.
NTP, 2006d. NTP technical report on the toxicology and carcinogenesis studies of 2,2',4,4',5,5'-hexachlorobiphenyl (PCB 153) (CAS No. 35065-27-1) in female Harlan Sprague-Dawley rats (Gavage studies). Natl. Toxicol. Program Tech. Rep. Ser. 4-168.
NTP, 2006e. NTP toxicology and carcinogenesis studies of a binary mixture of 3,3' ,4,4' ,5-Pentachlorobiphenyl (PCB 126) (CAS No. 57465-28-8) and 2,20,4,40,5,50-Hexachlorobiphenyl (PCB 153) (CAS No. 35065-27-1) in female Harlan Sprague-Dawley rats (Gavage studies). Natl. Toxicol. Program Tech. Rep. Ser. 1-258.
NTP, 2006f. NTP toxicology and carcinogenesis studies of a mixture of 2,3,7,8- tetrachlorodibenzo-p-dioxin (TCDD) (CAS No. 1746-01-6), 2,3,4,7,8- pentachlorodibenzofuran (PeCDF) (CAS No. 57117-31-4), and 3,3',,4,4' ,5- pentachlorobiphenyl (PCB 126) (CAS No. 57465-28-8) in female Harlan Sprague-Dawley rats (Gavage studies). Natl. Toxicol. Program Tech. Rep. Ser. 1-180.
Paku, S., Schnur, J., Nagy, P., Thorgeirsson, S.S., 2001. Origin and structural evolution of the early proliferating oval cells in rat liver. Am. J. Pathol. 158, 1313-1323.
Shimamoto, K., Dewa, Y., Ishii, Y., Kemmochi, S., Taniai, E., Hayashi, H., Imaoka, M., Morita, R., Kuwata, K., Suzuki, K., Shibutani, M., Mitsumori, K., 2011. Indole-3-carbinol enhances oxidative stress responses resulting in the induction of preneoplastic liver cell lesions in partially hepatectomized rats initiated with diethylnitrosamine. Toxicology. 283, 109-17.
Tomasetti, C., Vogelstein, B., 2015. Cancer etiology. Variation in cancer risk among tissues can be explained by the number of stem cell divisions. Science 347, 78-81.